Published model iJS747: Valine, leucine and isoleucine degradation
Organism: Geobacter sulfurreducens PCA
2 reactions.
The model file names no subsystems; reactions are grouped by the subsystem or pathway that their identifiers have in BiGG, VMH, KEGG or MetaCyc, so a group may be only a fragment of its pathway.

reaction | equation | compartment | EC | gene rule | PMID
OIVD2: 2-oxoisovalerate dehydrogenase (acylating; 3-methyl-2-oxobutanoate) | 3mob + coa + nad → co2 + ibcoa + nadh | cytoplasm | 1.2.1.25 | - | -
OIVD3: 2-oxoisovalerate dehydrogenase (acylating; 3-methyl-2-oxopentanoate) | 3mop + coa + nad → 2mbcoa + co2 + nadh | cytoplasm | 1.2.1, 1.2.1.25 | - | -